MNXR155910: Ergoth c Demand reaction

Reaction: ergothioneine (thione form) (MNXM1092957) [side 1] = ergothioneine (thione form) (MNXM1092957) [side 2]
Mass and charge balanced. Transport between compartments.
Compounds:
- ergothioneine (thione form) (MNXM1092957; chebi:82707), C9H15N3O2S, charge 0, SMILES C[N+](C)(C)[C@@H](CC1=CNC(=S)N1)C(=O)[O-]

The same reaction in each source database:
- BiGG DM_ergoth_c (Ergoth c Demand reaction): Ergothioneine [model boundary] = Ergothioneine [cytosol]
- Rhea 76263: ergothioneine(in) = ergothioneine(out)
